Organism: Homo sapiens
Source: UniProt keyword, keyword

Members (5701):
113, 2, A1CF, AAAS, AARS1, AATF, ABCF1, ABHD14B, ABI1, ABI2, ABITRAM, ABL1, ABRAXAS1, ABRAXAS2, ABT1, ACBD6, ACD, ACHE, ACIN1, ACOT13, ACP3, ACSS2, ACTB, ACTL6A, ACTL6B, ACTL7A, ACTN4, ACTR2, ACTR3, ACTR5, ACTR6, ACTR8, ACTRT1, ACTRT3, ADAD1, ADAD2, ADAP1, ADAR, ADARB1, ADARB2, ADCY10, ADI1, ADIG, ADIRF, ADK, ADNP, ADNP2, ADPRS, ADRA1A, ADRA1B
ADRM1, AEBP1, AEBP2, AEN, AFF1, AFF2, AFF3, AFF4, AFG2B, AFMID, AGAP2, AGBL5, AGER, AGFG1, AGO2, AGPAT3, AGPAT5, AGTPBP1, AHCTF1, AHCY, AHDC1, AHNAK, AHNAK2, AHR, AHRR, AICDA, AIFM1, AIFM2, AIM2, AIMP1, AIMP2, AIPL1, AIRE, AIRIM, AJUBA, AK6, AK9, AKAP13, AKAP17A, AKAP6, AKAP7, AKAP8, AKAP8L, AKIP1, AKIRIN1, AKIRIN2, AKNA, AKT1, AKT2, AKT3
ALDH7A1, ALKBH1, ALKBH2, ALKBH3, ALKBH4, ALKBH5, ALKBH6, ALKBH8, ALOX15B, ALOX5, ALOX5AP, ALPK3, ALX1, ALX3, ALX4, ALYREF, AMBP, AMBRA1, AMER1, AMIGO2, AMMECR1, ANAPC11, ANAPC13, ANAPC16, ANAPC4, ANAPC5, ANAPC7, ANG, ANHX, ANKLE1, ANKRD1, ANKRD11, ANKRD12, ANKRD16, ANKRD17, ANKRD2, ANKRD23, ANKRD28, ANKRD31, ANKRD33, ANKRD34B, ANKRD37, ANKRD49, ANKRD54, ANKS1B, ANLN, ANP32A, ANP32B, ANP32E, ANXA1
ANXA11, AOPEP, AP5Z1, APBA1, APBB1, APBB3, APEX1, APEX2, API5, APLF, APLP2, APOBEC1, APOBEC3A, APOBEC3B, APOBEC3C, APOBEC3G, APOBEC3H, APP, APPBP2, APPL1, APPL2, APTX, AQR, AR, ARB2A, ARFGEF1, ARGFX, ARGLU1, ARHGAP11A, ARHGAP19, ARHGAP22, ARHGAP35, ARHGAP39, ARHGEF5, ARID1A, ARID1B, ARID2, ARID3A, ARID3B, ARID3C, ARID4A, ARID4B, ARID5A, ARID5B, ARIH1, ARIH2, ARK2C, ARK2N, ARL2, ARL2BP
ARL3, ARL4A, ARL4D, ARL6IP4, ARL6IP6, ARMC12, ARMC5, ARMC8, ARMCX3, ARNT, ARNT2, ARPC1A, ARPC1B, ARPC2, ARPC3, ARPC4, ARPC5, ARRB1, ARRB2, ARVCF, ARX, ASAH1, ASB10, ASCC1, ASCC2, ASCC3, ASCL1, ASCL2, ASCL3, ASCL4, ASCL5, ASF1A, ASF1B, ASH1L, ASH2L, ASPA, ASPM, ASPSCR1, ASXL1, ASXL2, ASXL3, ATAD2, ATAD2B, ATAD5, ATE1, ATF1, ATF2, ATF3, ATF4, ATF5
ATF6, ATF6B, ATF7, ATF7IP, ATF7IP2, ATM, ATMIN, ATN1, ATOH1, ATOH7, ATOH8, ATOSA, ATOSB, ATP1B4, ATP2A3, ATR, ATRAID, ATRIP, ATRX, ATXN1, ATXN1L, ATXN2L, ATXN3, ATXN3L, ATXN7, ATXN7L3, ATXN8, AUNIP, AURKAIP1, AURKB, AURKC, AUTS2, AXIN1, AZIN1, AZIN2, B9D2, BABAM1, BABAM2, BACC1, BACH1, BACH2, BAG1, BAG3, BAG6, BAHD1, BANF1, BANF2, BANP, BAP1, BARD1
BARHL1, BARHL2, BARX1, BARX2, BATF, BATF2, BATF3, BAX, BAZ1A, BAZ1B, BAZ2A, BAZ2B, BBX, BCAS2, BCAS3, BCCIP, BCL11A, BCL11B, BCL2, BCL2L1, BCL2L10, BCL2L13, BCL3, BCL6, BCL6B, BCL9, BCL9L, BCLAF1, BCOR, BCORL1, BDP1, BECN1, BEND2, BEND3, BEND6, BEX1, BEX2, BEX3, BEX4, BHLHA15, BHLHA9, BHLHE22, BHLHE23, BHLHE40, BHLHE41, BHMT, BICD2, BICRA, BIN1, BIRC2
BIRC3, BIRC5, BIRC7, BIVM, BLCAP, BLM, BLZF1, BMAL1, BMAL2, BMI1, BMP2K, BMS1, BNC1, BNC2, BNIP3L, BOK, BOLA2, BOP1, BPTF, BRAF, BRAT1, BRCA1, BRCA2, BRCC3, BRD1, BRD10, BRD2, BRD3, BRD4, BRD7, BRD8, BRD9, BRDT, BRF1, BRF2, BRI3, BRIP1, BRIX1, BRMS1, BRMS1L, BROX, BRPF1, BRPF3, BRSK1, BRWD1, BSX, BTAF1, BTBD10, BTBD18, BTBD3
BTBD7, BTBD8, BTF3, BTK, BTRC, BUB1, BUB1B, BUB3, BUD13, BUD23, BUD31, BYSL, C0HM83, C11orf54, C19orf84, C1D, C1QBP, C1orf174, C2CD4A, C2CD4B, C2orf49, C6orf89, C9orf72, C9orf78, CA9, CABIN1, CABLES1, CABYR, CACTIN, CACYBP, CAD, CALCOCO1, CALML6, CAMK1, CAMK1D, CAMK2N2, CAMK4, CAMKK1, CAMKK2, CAMKMT, CAMTA1, CAMTA2, CAND1, CAND2, CAPG, CAPN3, CAPN7, CARD19, CARD8, CARF
CARM1, CARNMT1, CASC3, CASK, CASP14, CASP6, CASP7, CASP8, CASP8AP2, CASZ1, CATIP, CAV2, CAVIN1, CBFA2T2, CBFA2T3, CBFB, CBLL1, CBS, CBX1, CBX2, CBX3, CBX4, CBX5, CBX6, CBX7, CBX8, CBY1, CC2D1A, CC2D1B, CCAR2, CCDC106, CCDC110, CCDC117, CCDC134, CCDC174, CCDC59, CCDC62, CCDC85B, CCDC86, CCDC89, CCDC97, CCER1, CCHCR1, CCNA1, CCNA2, CCNB1, CCNB1IP1, CCNB3, CCNC, CCND1
CCND2, CCND3, CCNDBP1, CCNE1, CCNE2, CCNF, CCNG1, CCNH, CCNI, CCNK, CCNL1, CCNL2, CCNO, CCNP, CCNT1, CCNT2, CCNY, CD274, CD2BP2, CDADC1, CDAN1, CDC14A, CDC14B, CDC25C, CDC26, CDC27, CDC34, CDC40, CDC45, CDC5L, CDC6, CDC7, CDC73, CDCA2, CDCA4, CDCA5, CDCA7, CDCA7L, CDCA8, CDIN1, CDK1, CDK11A, CDK11B, CDK12, CDK13, CDK14, CDK19, CDK2, CDK20, CDK2AP1
CDK2AP2, CDK4, CDK5, CDK5R1, CDK5RAP3, CDK6, CDK7, CDK8, CDK9, CDKL1, CDKL2, CDKL5, CDKN1A, CDKN1B, CDKN1C, CDKN2A, CDKN2AIP, CDKN2D, CDT1, CDX1, CDX2, CDX4, CDY1, CDY2A, CDYL, CDYL2, CEBPA, CEBPB, CEBPD, CEBPE, CEBPG, CEBPZ, CECR2, CELF1, CELF2, CELF3, CELF4, CELF5, CELF6, CEMIP, CEMP1, CENPA, CENPB, CENPBD1P, CENPC, CENPF, CENPH, CENPI, CENPK, CENPL
CENPM, CENPN, CENPO, CENPP, CENPQ, CENPS, CENPT, CENPU, CENPV, CENPW, CENPX, CEP162, CEP164, CEP290, CEP350, CEP57, CEP85, CEPT1, CERKL, CETN2, CETN3, CFAP20, CFAP299, CFAP36, CFAP68, CFL1, CFL2, CFTR, CGAS, CGGBP1, CGRRF1, CHAF1A, CHAF1B, CHAMP1, CHCHD1, CHCHD2, CHCHD3, CHCT1, CHD1, CHD1L, CHD2, CHD3, CHD4, CHD5, CHD6, CHD7, CHD8, CHD9, CHEK1, CHEK2
CHFR, CHMP1A, CHMP2A, CHMP4B, CHMP7, CHP1, CHP2, CHRAC1, CHTF18, CHTF8, CHTOP, CHUK, CIAO2B, CIAPIN1, CIART, CIB1, CIBAR1, CIC, CIDEA, CIDEC, CIITA, CILK1, CINP, CIPC, CIR1, CIRBP, CITED1, CITED2, CITED4, CIZ1, CLASRP, CLIC1, CLIC3, CLIC4, CLK1, CLK2, CLK3, CLK4, CLNS1A, CLOCK, CLP1, CLSPN, CLSTN1, CLU, CLUAP1, CMAS, CMIP, CMPK1, CMTM8, CMTR1
CMTR2, CMYA5, CNBP, CNEP1R1, CNOT1, CNOT10, CNOT11, CNOT2, CNOT3, CNOT4, CNOT6, CNOT6L, CNOT7, CNOT8, CNOT9, CNTD1, COIL, COMMD1, COMMD10, COMMD3, COMMD4, COMMD5, COMMD6, COMMD8, COMMD9, COP1, COPRS, COPS2, COPS3, COPS4, COPS5, COPS6, COPS7A, COPS7B, COPS8, COPS9, COQ7, COTL1, CPEB1, CPEB3, CPHXL, CPHXL2, CPLX2, CPNE1, CPNE2, CPNE3, CPNE7, CPS1, CPSF1, CPSF2
CPSF3, CPSF4, CPSF6, CPSF7, CPTP, CRABP2, CRADD, CRAMP1, CRBN, CRCP, CREB1, CREB3, CREB3L1, CREB3L2, CREB3L3, CREB3L4, CREB5, CREBBP, CREBL2, CREBRF, CREBZF, CREM, CRNKL1, CRTC1, CRTC2, CRTC3, CRX, CRY1, CRY2, CRYAA, CRYAB, CSDC2, CSE1L, CSNK1A1, CSNK1D, CSNK1E, CSNK2A1, CSNK2A2, CSNK2A2IP, CSNK2B, CSRNP1, CSRNP2, CSRNP3, CSRP1, CSRP2, CSRP3, CSTB, CSTF1, CSTF2, CSTF2T
CSTF3, CT45A1, CT45A10, CT45A3, CT45A5, CTBP1, CTBP1-DT, CTBP2, CTC1, CTCF, CTCFL, CTDNEP1, CTDP1, CTDSP1, CTDSP2, CTDSPL, CTNNA1, CTNNA2, CTNNB1, CTNNBIP1, CTNNBL1, CTNND1, CTNND2, CTR9, CTSG, CTSL, CUEDC2, CUL2, CUL3, CUL4B, CUL5, CUSTOS, CUTC, CUX1, CUX2, CWC15, CWC22, CWC25, CWC27, CXXC1, CXXC5, CYFIP2, CYGB, CYREN, DACH1, DACH2, DACT1, DAG1, DAPK3, DAXX
DAZ1, DAZ2, DAZ3, DAZ4, DAZAP1, DAZAP2, DAZL, DBF4, DBF4B, DBP, DBR1, DBX1, DBX2, DCAF1, DCAF12, DCAF13, DCAF16, DCAF17, DCAF6, DCAF7, DCAF8, DCANP1, DCK, DCLK3, DCLRE1A, DCLRE1B, DCLRE1C, DCP1A, DCP1B, DCP2, DCPS, DCTN1, DCTPP1, DCUN1D1, DCUN1D2, DCUN1D3, DCUN1D4, DCUN1D5, DDB1, DDB2, DDIAS, DDIT3, DDN, DDX1, DDX10, DDX11, DDX11L8, DDX12P, DDX17, DDX18
DDX19A, DDX19B, DDX20, DDX21, DDX23, DDX24, DDX25, DDX27, DDX28, DDX31, DDX39A, DDX39B, DDX3X, DDX3Y, DDX41, DDX42, DDX46, DDX47, DDX49, DDX5, DDX50, DDX51, DDX52, DDX53, DDX54, DDX55, DDX56, DDX59, DDX6, DEAF1, DEDD, DEDD2, DEF6, DEK, DENND4A, DEPDC1, DERA, DERPC, DES, DESI1, DET1, DFFB, DGCR6, DGCR6L, DGCR8, DGKI, DGKQ, DGKZ, DHRS2, DHRS4
DHX15, DHX16, DHX32, DHX33, DHX36, DHX37, DHX38, DHX8, DHX9, DIAPH1, DIAPH3, DIDO1, DIMT1, DIS3, DISP3, DKC1, DLD, DLGAP5, DLST, DLX1, DLX2, DLX3, DLX4, DLX5, DLX6, DMAP1, DMBX1, DMC1, DMP1, DMPK, DMRT1, DMRT2, DMRT3, DMRTA1, DMRTA2, DMRTB1, DMRTC2, DMTF1, DMWD, DNA2, DNAAF4, DNAJA1, DNAJB1, DNAJB12, DNAJB14, DNAJB2, DNAJB6, DNAJC1, DNAJC17, DNAJC2
DNAJC21, DNAJC27, DNAJC7, DNAJC8, DNAJC9, DNASE1, DNASE1L3, DND1, DNMT1, DNMT3A, DNMT3B, DNMT3L, DNPH1, DNTT, DNTTIP1, DNTTIP2, DOCK10, DOK1, DONSON, DOT1L, DPF1, DPF2, DPF3, DPH1, DPH3, DPP9, DPPA2, DPPA3, DPPA4, DPRX, DPY19L2, DPY30, DQX1, DR1, DRAP1, DRG1, DRG2, DRGX, DROSHA, DSCC1, DSG1, DSN1, DST, DTD1, DTL, DTNB, DTNBP1, DTWD1, DTWD2, DTX1
DTX2, DTX3L, DUS1L, DUSP1, DUSP10, DUSP11, DUSP12, DUSP16, DUSP18, DUSP2, DUSP21, DUSP23, DUSP26, DUSP29, DUSP3, DUSP4, DUSP5, DUSP8, DUT, DUX1, DUX3, DUX4, DUX4L2, DUX4L3, DUX4L4, DUX4L5, DUX4L6, DUX4L7, DUX4L9, DUX5, DUXA, DUXB, DVL2, DXO, DYNLL1, DYNLT3, DYNLT4, DYRK1A, DYRK1B, DYRK2, DYRK3, DYRK4, DZIP1, E2F1, E2F2, E2F3, E2F4, E2F5, E2F6, E2F7
E2F8, E4F1, EAF1, EAF2, EAPP, EBF1, EBF2, EBF3, EBF4, EBNA1BP2, EBP, ECD, ECPAS, ECSIT, ECT2, EDC4, EDF1, EDRF1, EED, EEF1A1, EEF1AKMT2, EEF1D, EEF1E1, EEF2, EEFSEC, EEIG1, EFCAB6, EFNB1, EFTUD2, EGFR, EGLN1, EGLN2, EGLN3, EGR1, EGR2, EGR3, EGR4, EHF, EHMT1, EHMT2, EI24, EID1, EID2, EID2B, EID3, EIF1AD, EIF2AK2, EIF3E, EIF3G, EIF3K
EIF4A3, EIF4E, EIF4EBP1, EIF4EBP2, EIF4EBP3, EIF4ENIF1, EIF4G1, EIF5A, EIF5A2, EIF5AL1, EIF6, ELAC1, ELAC2, ELAVL1, ELF1, ELF2, ELF3, ELF4, ELF5, ELK1, ELK3, ELK4, ELL, ELL2, ELL3, ELOA, ELOA2, ELOB, ELOC, ELOF1, ELP1, ELP2, ELP3, ELP4, ELP5, ELP6, EMD, EME1, EME2, EMG1, EML3, EMP2, EMSY, EMX1, EMX2, EN1, EN2, ENC1, ENDOV, ENO1
ENOPH1, ENY2, EOMES, EP300, EP400, EPAS1, EPB41, EPC1, EPC2, EPM2A, EPN1, EPN3, EPOP, EPS15L1, ERBB2, ERBB4, ERBIN, ERCC1, ERCC2, ERCC3, ERCC4, ERCC5, ERCC6, ERCC6L2, ERCC8, ERF, ERFL, ERG, ERGIC2, ERH, ERI1, ERICH6, ERRFI1, ERVK-10, ERVK-16, ERVK-19, ERVK-21, ERVK-24, ERVK-25, ERVK-5, ERVK-6, ERVK-7, ERVK-8, ERVK-9, ESCO1, ESCO2, ESF1, ESPL1, ESR1, ESR2
ESRG, ESRP1, ESRP2, ESRRA, ESRRB, ESRRG, ESS2, ESX1, ETAA1, ETHE1, ETS1, ETS2, ETV1, ETV2, ETV3, ETV3L, ETV4, ETV5, ETV6, ETV7, EVC2, EVI5, EVX1, EVX2, EWSR1, EXD2, EXO1, EXO5, EXOSC1, EXOSC10, EXOSC2, EXOSC3, EXOSC4, EXOSC5, EXOSC6, EXOSC7, EXOSC8, EXOSC9, EXTL3, EYA1, EYA2, EYA3, EYA4, EZH1, EZH2, EZHIP, F8A3, FAAP100, FAAP20, FAAP24
FABP4, FABP5, FAF1, FAM107A, FAM110C, FAM111A, FAM118B, FAM120B, FAM124B, FAM169A, FAM170A, FAM193B, FAM209A, FAM209B, FAM220A, FAM32A, FAM47E, FAM50A, FAM53A, FAM53B, FAM76B, FAM83G, FAM98B, FAM9A, FAM9B, FAM9C, FAN1, FANCA, FANCB, FANCC, FANCD2, FANCE, FANCF, FANCG, FANCI, FANCL, FANCM, FANK1, FASLG, FAT1, FAU, FBH1, FBL, FBLL1, FBP2, FBXL17, FBXL19, FBXL21P, FBXL3, FBXL4
FBXL5, FBXO11, FBXO22, FBXO25, FBXO3, FBXO32, FBXO38, FBXO45, FBXO5, FBXO7, FBXW11, FBXW7, FCF1, FEM1B, FEN1, FER, FERD3L, FERMT2, FEV, FEZF1, FEZF2, FGD2, FGF1, FGF12, FGF13, FGF14, FGF2, FGFR1, FH, FHIT, FHL1, FHL2, FHL3, FHL5, FIBP, FIGLA, FIGN, FIGNL1, FILIP1L, FIP1L1, FIRRM, FIZ1, FKBP3, FKBP4, FKBP5, FKBP6, FKTN, FLCN, FLI1, FLII
FLT4, FLYWCH1, FMN1, FMN2, FMR1, FOS, FOSB, FOSL1, FOSL2, FOXA1, FOXA2, FOXA3, FOXB1, FOXB2, FOXC1, FOXC2, FOXD1, FOXD2, FOXD3, FOXD4, FOXD4L1, FOXD4L3, FOXD4L4, FOXD4L5, FOXD4L6, FOXE1, FOXE3, FOXF1, FOXF2, FOXG1, FOXH1, FOXI1, FOXI2, FOXI3, FOXJ1, FOXJ2, FOXJ3, FOXK1, FOXK2, FOXL1, FOXL2, FOXL3, FOXM1, FOXN1, FOXN2, FOXN3, FOXN4, FOXO1, FOXO3, FOXO4
FOXO6, FOXP1, FOXP2, FOXP3, FOXP4, FOXQ1, FOXR1, FOXR2, FOXS1, FRA10AC1, FRG1, FRG2, FRG2B, FRG2C, FRK, FSAF1, FSBP, FSD1, FSD2, FST, FSTL3, FTO, FTSJ1, FTSJ3, FUBP1, FUBP3, FUNDC2, FUS, FXR1, FYB1, FYN, FYTTD1, FZR1, G2E3, G3BP1, GABPA, GABPB1, GABPB2, GADD45A, GADD45GIP1, GAPDH, GAR1, GARIN3, GATA1, GATA2, GATA3, GATA4, GATA5, GATA6, GATAD1
GATAD2A, GATAD2B, GBP4, GBX1, GBX2, GCAT, GCFC2, GCH1, GCHFR, GCK, GCKR, GCM1, GCM2, GCNA, GEMIN2, GEMIN4, GEMIN5, GEMIN6, GEMIN7, GEMIN8, GEN1, GET3, GFI1, GFI1B, GHDC, GID8, GINS1, GINS2, GINS3, GINS4, GK, GLE1, GLI1, GLI2, GLI3, GLI4, GLIS1, GLIS2, GLIS3, GLRX2, GLYR1, GMCL1, GMCL2, GMEB1, GMEB2, GMNC, GMNN, GNA13, GNAI1, GNAQ
GNB1L, GNL2, GNL3, GNL3L, GON4L, GON7, GPATCH2, GPATCH3, GPBP1, GPBP1L1, GPER1, GPKOW, GPN1, GPR158, GPR50, GPR88, GPRASP3, GPS1, GPS2, GRAP2, GRB2, GRHL1, GRHL2, GRHL3, GRK5, GRWD1, GSC, GSC2, GSDMD, GSK3B, GSKIP, GSTP1, GSTT2, GSX1, GSX2, GTDC1, GTF2A1, GTF2A1L, GTF2A2, GTF2B, GTF2E1, GTF2E2, GTF2F1, GTF2F2, GTF2H1, GTF2H2, GTF2H2C, GTF2H3, GTF2H4, GTF2H5
GTF2I, GTF2IRD1, GTF2IRD2, GTF2IRD2B, GTF3A, GTF3C1, GTF3C2, GTF3C3, GTF3C4, GTF3C5, GTF3C6, GTPBP10, GTPBP4, GVINP1, GYG1, GYG2, GZF1, H1-0, H1-1, H1-10, H1-2, H1-3, H1-4, H1-5, H1-6, H1-7, H1-8, H1-9P, H2AB1, H2AB3, H2AC1, H2AC12, H2AC14, H2AC15, H2AC18, H2AC20, H2AC21, H2AC25, H2AC4, H2AC6, H2AC7, H2AJ, H2AL3, H2AX, H2AZ1, H2AZ2, H2BC1, H2BC11, H2BC12, H2BC12L
H2BC13, H2BC14, H2BC15, H2BC17, H2BC18, H2BC19P, H2BC20P, H2BC21, H2BC26, H2BC3, H2BC5, H2BC7, H2BC9, H2BK1, H2BN1, H2BW1, H2BW2, H3-3A, H3-4, H3-5, H3-7, H3C11, H3C15, H3Y1, H3Y2, H4C4, H4C7, HABP4, HAND1, HAND2, HAP1, HAPSTR1, HAPSTR2, HARBI1, HASPIN, HAT1, HAX1, HBP1, HCFC1, HCFC1R1, HCFC2, HCK, HDAC1, HDAC10, HDAC11, HDAC2, HDAC3, HDAC4, HDAC5, HDAC6
HDAC7, HDAC8, HDAC9, HDGF, HDGFL2, HDGFL3, HDLBP, HDX, HEATR1, HELB, HELLS, HELQ, HELT, HELZ, HEMGN, HEMK2, HERC2, HERV-K104, HERVK, HES1, HES2, HES3, HES4, HES5, HES6, HES7, HESX1, HEXD, HEXIM1, HEXIM2, HEY1, HEY2, HEYL, HHEX, HIC1, HIC2, HIF1A, HIF1AN, HIF3A, HIKESHI, HINFP, HINT1, HINT3, HIP1, HIPK1, HIPK2, HIPK3, HIRA, HIRIP3, HIVEP1
HIVEP2, HIVEP3, HJURP, HLF, HLTF, HLX, HMBOX1, HMG20A, HMG20B, HMGA1, HMGA2, HMGB1, HMGB1P1, HMGB2, HMGB3, HMGB4, HMGN1, HMGN2, HMGN3, HMGN4, HMGN5, HMGXB3, HMGXB4, HMX1, HMX2, HMX3, HNF1A, HNF1B, HNF4A, HNF4G, HNRNPA0, HNRNPA1, HNRNPA1L2, HNRNPA2B1, HNRNPA3, HNRNPAB, HNRNPC, HNRNPCL1, HNRNPCL2, HNRNPCL3, HNRNPCL4, HNRNPD, HNRNPDL, HNRNPF, HNRNPH1, HNRNPH2, HNRNPH3, HNRNPK, HNRNPL, HNRNPM
HNRNPR, HNRNPU, HNRNPUL1, HNRNPUL2, HOMEZ, HOPX, HORMAD1, HORMAD2, HOXA1, HOXA10, HOXA11, HOXA13, HOXA2, HOXA3, HOXA4, HOXA5, HOXA6, HOXA7, HOXA9, HOXB1, HOXB13, HOXB2, HOXB3, HOXB4, HOXB5, HOXB6, HOXB7, HOXB8, HOXB9, HOXC10, HOXC11, HOXC12, HOXC13, HOXC4, HOXC5, HOXC6, HOXC8, HOXC9, HOXD1, HOXD10, HOXD11, HOXD12, HOXD13, HOXD3, HOXD4, HOXD8, HOXD9, HP1BP3, HPF1, HPSE
HR, HRAS, HROB, HSBP1, HSF1, HSF2, HSF4, HSF5, HSFX2, HSFX3, HSFX4, HSFY2, HSH2D, HSP90AA1, HSP90AB1, HSPA12A, HSPA1A, HSPA4L, HSPA8, HSPA9, HSPB1, HSPB2, HSPB3, HSPB6, HSPB7, HSPB8, HSPB9, HTATSF1, HTT, HUS1, HUWE1, HYPK, IBTK, ICE1, ICE2, ID1, ID2, ID3, ID4, IER2, IER5, IFFO1, IFI16, IFI27, IFI35, IFIH1, IGF2BP1, IGF2BP2, IGF2BP3, IGFBP3
IGFBP5, IGFN1, IGHMBP2, IK, IKBKB, IKBKE, IKBKG, IKZF1, IKZF2, IKZF3, IKZF4, IKZF5, IL15, IL15RA, IL16, IL1A, IL33, IL37, ILDR2, ILF2, ILF3, ILK, ILRUN, IMP3, IMP4, IMPDH1, IMPDH2, IMUP, INAVA, INCA1, INCENP, ING1, ING2, ING3, ING4, ING5, INIP, INKA1, INKA2, INO80, INO80B, INO80C, INO80D, INO80E, INPP4A, INPP5E, INPPL1, INSM1, INSM2, INTS1
INTS10, INTS11, INTS12, INTS13, INTS14, INTS15, INTS2, INTS3, INTS4, INTS5, INTS6, INTS7, INTS8, INTS9, INVS, IP6K1, IP6K2, IPMK, IPO11, IPO13, IPO4, IPO5, IPO7, IPO8, IPO9, IPPK, IQGAP1, IQSEC1, IRAG2, IRAK1, IRAK1BP1, IRAK3, IRF1, IRF2, IRF2BP1, IRF2BP2, IRF2BPL, IRF3, IRF4, IRF5, IRF6, IRF7, IRF8, IRF9, IRS1, IRX1, IRX2, IRX3, IRX4, IRX5
IRX6, ISCU, ISG20, ISG20L2, ISL1, ISL2, ISOC2, IST1, ISX, ISY1, ITCH, ITGB1BP1, ITGB3BP, ITK, ITPKC, ITPRIP, ITSN1, IVNS1ABP, IWS1, JADE1, JAK2, JARID2, JAZF1, JDP2, JMJD1C, JMJD6, JMJD7, JMY, JPH2, JPT1, JPT2, JRK, JRKL, JUN, JUNB, JUND, JUP, KANK1, KANSL1, KANSL2, KANSL3, KARS1, KASH5, KAT14, KAT2A, KAT2B, KAT5, KAT6A, KAT6B, KAT7
KAT8, KATNBL1, KAZN, KBTBD6, KBTBD7, KCNH1, KCNIP3, KCTD1, KCTD10, KCTD13, KCTD15, KCTD19, KCTD5, KDM1A, KDM1B, KDM2A, KDM2B, KDM3A, KDM3B, KDM4A, KDM4B, KDM4C, KDM4D, KDM4E, KDM4F, KDM5A, KDM5B, KDM5C, KDM5D, KDM6A, KDM6B, KDM7A, KDM8, KDR, KEAP1, KHDC3L, KHDC4, KHDRBS1, KHDRBS2, KHDRBS3, KHSRP, KIF14, KIF18A, KIF18B, KIF20B, KIF22, KIF23, KIF2C, KIF4A, KIF4B
KIFC1, KIN, KLF1, KLF10, KLF11, KLF12, KLF13, KLF14, KLF15, KLF16, KLF17, KLF18, KLF2, KLF3, KLF4, KLF5, KLF6, KLF7, KLF8, KLF9, KLHDC10, KLHDC2, KLHL15, KLHL20, KLHL22, KLHL7, KLK6, KLKP1, KLLN, KMT2A, KMT2B, KMT2C, KMT2D, KMT2E, KMT5A, KMT5B, KMT5C, KNL1, KNOP1, KNSTRN, KNTC1, KPNA1, KPNA2, KPNA3, KPNA4, KPNA7, KPNB1, KRR1, KRT14, KRT18
KRT8, L1RE1, L3MBTL1, L3MBTL2, L3MBTL3, L3MBTL4, LACC1, LAGE3, LANCL2, LARP6, LARP7, LAS1L, LATS2, LBH, LBR, LBX1, LBX2, LCOR, LCORL, LDB1, LDB2, LDOC1, LEF1, LEMD2, LEMD3, LEO1, LETMD1, LEUTX, LGALS12, LGALS13, LGALS14, LGALS3, LGALS7B, LGALS9, LHPP, LHX1, LHX2, LHX3, LHX4, LHX5, LHX6, LHX8, LHX9, LIAT1, LIG1, LIG3, LIG4, LIMD1, LIMD2, LIMK1
LIMK2, LIMS2, LIN28A, LIN28B, LIN54, LIN9, LINC-PINT, LINC02914, LITAF, LLPH, LMCD1, LMNA, LMNB1, LMNB2, LMO1, LMO2, LMX1A, LMX1B, LORICRIN, LOXL2, LOXL3, LPIN1, LPIN2, LPIN3, LPP, LPXN, LRIF1, LRP1, LRPPRC, LRR1, LRRC10, LRRC34, LRRC59, LRRFIP1, LRWD1, LSG1, LSM10, LSM11, LSM2, LSM3, LSM4, LSM5, LSM6, LSM7, LSM8, LTC4S, LTF, LTO1, LUC7L2, LUC7L3
LUZP1, LUZP4, LYAR, LYL1, LYN, LYPLA1, LYRM1, LYRM4, MAB21L1, MAB21L2, MACC1, MACO1, MACROD1, MACROD2, MACROH2A1, MACROH2A2, MAD1L1, MAD2L1, MAD2L1BP, MAD2L2, MAEA, MAEL, MAF, MAF1, MAFA, MAFB, MAFF, MAFG, MAFIP, MAFK, MAGEA1, MAGEA10, MAGEA11, MAGEA2B, MAGEC2, MAGED1, MAGEE1, MAGEL2, MAGI3, MAGOH, MAGOHB, MAJIN, MAK, MAK16, MALT1, MAML1, MAML2, MAML3, MAMLD1, MAMSTR
MAP1S, MAP2K1, MAP2K4, MAP2K6, MAP2K7, MAP3K2, MAP3K20, MAPK1, MAPK10, MAPK11, MAPK12, MAPK14, MAPK15, MAPK3, MAPK4, MAPK6, MAPK7, MAPK8, MAPK8IP1, MAPK9, MAPKAP1, MAPKAPK2, MAPKAPK3, MAPKAPK5, MAPKBP1, MARCHF6-DT, MARS1, MARVELD1, MASTL, MATR3, MAU2, MAX, MAZ, MBD1, MBD2, MBD3, MBD3L1, MBD3L2, MBD4, MBD5, MBD6, MBIP, MBLAC1, MBNL1, MBNL2, MBNL3, MBP, MBTD1, MCC, MCIDAS
MCL1, MCM10, MCM2, MCM3, MCM3AP, MCM4, MCM5, MCM6, MCM7, MCM8, MCM9, MCMBP, MCRIP1, MCRIP2, MCRS1, MDC1, MDFI, MDFIC, MDM1, MDM2, MDM4, MDN1, MEAF6, MECOM, MECP2, MECR, MED1, MED10, MED11, MED12, MED12L, MED13, MED13L, MED14, MED15, MED16, MED17, MED18, MED19, MED20, MED21, MED22, MED23, MED24, MED25, MED26, MED27, MED28, MED29, MED30
MED31, MED4, MED6, MED7, MED8, MED9, MEF2A, MEF2B, MEF2C, MEF2D, MEFV, MEIOB, MEIOC, MEIOSIN, MEIS1, MEIS2, MEIS3, MEIS3P1, MEIS3P2, MEN1, MEOX1, MEOX2, MEPCE, MESP1, MESP2, METTL1, METTL13, METTL14, METTL16, METTL18, METTL21C, METTL22, METTL23, METTL3, METTL4, METTL5, METTL6, MEX3A, MEX3B, MEX3C, MEX3D, MFAP1, MFAP3L, MFSD10, MGA, MGMT, MGRN1, MICAL2, MICAL3, MID1IP1
MIDEAS, MIDN, MIER1, MIER2, MIER3, MIF4GD, MINDY3, MIR155HG, MIR9-1HG, MIS18A, MIS18BP1, MITF, MIXL1, MKI67, MKKS, MKLN1, MKNK1, MKNK2, MKRN2, MKRN3, MKX, MLF1, MLF2, MLH1, MLH3, MLIP, MLKL, MLLT1, MLLT10, MLLT11, MLLT3, MLLT6, MLX, MLXIP, MLXIPL, MMP2, MMP3, MMS19, MMS22L, MN1, MNAT1, MND1, MNDA, MNS1, MNT, MNX1, MOB1B, MOB2, MOK, MORC1
MORC2, MORC3, MORC4, MORF4L1, MORF4L2, MORN2, MOV10, MPG, MPHOSPH10, MPHOSPH6, MPHOSPH8, MPLKIP, MRE11, MRFAP1, MRGBP, MRI1, MRNIP, MRO, MRTFA, MRTFB, MRTO4, MSC, MSGN1, MSH2, MSH6, MSI1, MSL1, MSL2, MSL3, MSL3B, MSRA, MSRB1, MSX1, MSX2, MT-RNR1, MT-RNR2, MTA1, MTA2, MTA3, MTAP, MTDH, MTF1, MTF2, MTMR8, MTOR, MTPN, MTREX, MTUS1, MUC1, MUS81
MUSTN1, MUTYH, MVB12A, MVP, MX1, MX2, MXD1, MXD3, MXD4, MXI1, MXRA8, MYB, MYBBP1A, MYBL1, MYBL2, MYC, MYCBP, MYCBP2, MYCL, MYCLP1, MYCN, MYCNOS, MYCT1, MYD88, MYEF2, MYF5, MYF6, MYG1, MYNN, MYO18A, MYO18B, MYO1C, MYO6, MYOCD, MYOD1, MYOF, MYOG, MYORG, MYOZ1, MYPN, MYPOP, MYRF, MYSM1, MYT1, MYT1L, MZF1, N4BP1, NAA10, NAA11, NAA15
NAA20, NAA30, NAA38, NAA40, NAA50, NAB1, NAB2, NABP1, NABP2, NACA, NACA2, NACAD, NACC1, NACC2, NAF1, NAIF1, NAMPT, NANOG, NANOGNB, NANOGP1, NANOGP8, NANOS3, NAP1L1, NAP1L2, NAP1L3, NAP1L4, NAP1L5, NAPEPLD, NARF, NASP, NAT10, NAV2, NAV3, NBN, NCAPD2, NCAPD3, NCAPG, NCAPG2, NCAPH, NCAPH2, NCBP1, NCBP2, NCBP3, NCK1, NCKIPSD, NCL, NCOA1, NCOA2, NCOA3, NCOA4
NCOA5, NCOA6, NCOA7, NCOR1, NCOR2, NDC1, NDC80, NDN, NDRG1, NDUFA13, NDUFAF3, NDUFAF6, NEDD4, NEDD8, NEDD9, NEIL1, NEIL2, NEIL3, NEK1, NEK11, NEK2, NEK6, NEK7, NEK9, NELFA, NELFB, NELFCD, NELFE, NELL1, NEMF, NEMP1, NEMP2, NEPRO, NET1, NEUROD1, NEUROD2, NEUROD4, NEUROD6, NEUROG1, NEUROG2, NEUROG3, NEXMIF, NF1, NF2, NFAT5, NFATC1, NFATC2, NFATC2IP, NFATC3, NFATC4
NFE2, NFE2L1, NFE2L2, NFE2L3, NFE4, NFIA, NFIB, NFIC, NFIL3, NFILZ, NFIX, NFKB1, NFKB2, NFKBIA, NFKBIB, NFKBID, NFKBIL1, NFKBIZ, NFRKB, NFS1, NFX1, NFYA, NFYB, NFYC, NGDN, NGRN, NHEJ1, NHERF2, NHLH1, NHLH2, NHLRC1, NHP2, NICN1, NIF3L1, NIFK, NIP7, NIPBL, NKAP, NKAPL, NKRF, NKX1-1, NKX1-2, NKX2-1, NKX2-2, NKX2-3, NKX2-4, NKX2-5, NKX2-6, NKX2-8, NKX3-1
NKX3-2, NKX6-1, NKX6-2, NKX6-3, NLE1, NLK, NLRP1, NLRP2B, NLRP3, NLRP5, NLRP6, NMD3, NME1, NME2, NME7, NMES1, NMI, NMNAT1, NMRAL1, NOB1, NOBOX, NOC2L, NOC3L, NOC4L, NOCT, NOL10, NOL11, NOL12, NOL3, NOL4, NOL6, NOL7, NOL8, NOL9, NOLC1, NOM1, NONO, NOP10, NOP14, NOP16, NOP2, NOP53, NOP56, NOP58, NOPCHAP1, NOSIP, NOSTRIN, NOTCH1, NOTCH2, NOTCH3
NOTCH4, NOTO, NOVA1, NOVA2, NOX4, NPAP1, NPAS1, NPAS2, NPAS3, NPAS4, NPAT, NPEPPS, NPHP4, NPIPA1, NPIPB2, NPLOC4, NPM1, NPM2, NPM3, NR0B1, NR0B2, NR1D1, NR1D2, NR1H2, NR1H3, NR1H4, NR1I2, NR1I3, NR2C1, NR2C2, NR2C2AP, NR2E1, NR2E3, NR2F1, NR2F2, NR2F6, NR3C1, NR3C2, NR4A1, NR4A2, NR4A3, NR5A1, NR5A2, NR6A1, NRBF2, NRDE2, NRF1, NRG1, NRIP1, NRIP2
NRL, NRM, NSA2, NSD1, NSD2, NSD3, NSFL1C, NSL1, NSMCE1, NSMCE2, NSMCE3, NSMCE4A, NSMF, NSRP1, NSUN2, NSUN5, NTAQ1, NTHL1, NTMT1, NTMT2, NUAK1, NUB1, NUBP1, NUBP2, NUCB2, NUCKS1, NUDC, NUDCD1, NUDT1, NUDT16, NUDT16L1, NUDT21, NUDT3, NUDT5, NUDT6, NUF2, NUFIP1, NUFIP2, NUGGC, NUMA1, NUP107, NUP133, NUP153, NUP155, NUP160, NUP188, NUP205, NUP210, NUP210L, NUP214

Category: Nucleus (part 1 of 2)